One subsystem of OptFlux repository model iMA871, a genome-scale metabolic model of an organism that the file does not name: 4 reactions and 5 genes.

reaction | equation | compartment | EC | gene rule | PMID
Ferulate:CoA ligase (AMP-forming) | ATP_C10H16N5O13P3 + Ferulic acid + Coenzyme A_C21H36N7O16P3S → AMP_C10H14N5O7P + trans-feruloyl-CoA_C31H44N7O19P3S + Pyrophosphate_H4O7P2 | cytoplasm | 6.2.1.12 | (((g44006 or g38230) or g188806) or g43775) or g184942 | -
trans-feruloyl-CoA hydratase | H2O_H2O + trans-feruloyl-CoA_C31H44N7O19P3S ⇌ 4-hydroxy-3-methoxyphenyl-beta-hydroxypropionyl-CoA | cytoplasm | 4.2.1.101 | - | -
vanillin synthase | 4-hydroxy-3-methoxyphenyl-beta-hydroxypropionyl-CoA ⇌ Vanillin_C8H8O3 + Acetyl-CoA_C23H38N7O17P3S | cytoplasm | 4.1.2.41 | - | -
vanillin dehydrogenase | H2O_H2O + NAD(+)_C21H27N7O14P2 + Vanillin_C8H8O3 ⇌ NADH_C21H29N7O14P2 + Vanillate_C8H8O4 | cytoplasm | 1.2.1.67 | - | -

Subsystem: Ferulic acid degradation